Organism: Staphylococcus capitis SK14
Source: RegPrecise 3
Regulator type: Transcription factor
Regulation mode: repressor
Size: 5 genes in 2 operons
Method: comparative genomics reconstruction; positions are relative to the first gene's start codon

Regulated operons:
Operon nrdI-nrdE-nrdF
  Sites: ACACAGAATATAGTAT at -382 (score 4.7); ACACTATATATAGTGT at -350 (score 6.1); GTACTATATGTAGTGG at -197 (score 4.7)
  nrdI (STACA0001_0298): NrdI protein involved in ribonucleotide reduction
  nrdE (STACA0001_0297): ribonucleotide-diphosphate reductase alpha subunit
  nrdF (STACA0001_0296): ribonucleotide-diphosphate reductase beta subunit
Operon nrdD-nrdG
  Sites: ATACTATATATAGTGT at -58 (score 6); ATACCATATATAGAAA at -26 (score 4.4)
  nrdD (STACA0001_1801): anaerobic ribonucleoside-triphosphate reductase
  nrdG (STACA0001_1800): anaerobic ribonucleoside-triphosphate reductase activating protein

Regulon: NrdR regulon
Biological process: Deoxyribonucleotide biosynthesis
Effector: Deoxyribonucleotides
Regulator family: NrdR
Regulator locus tag: STACA0001_2340
Regulog: NrdR - Staphylococcaceae
